Pathway figure: PANTHER Pathway: an ontology-based pathway database coupled with data analysis tools
Paper: PANTHER Pathway: an ontology-based pathway database coupled with data analysis tools. Huaiyu Mi, et al. Methods Mol Biol. 2009;563:123-140. PMC6608593, F4
Candidate Homo sapiens genes, from OCR of the figure and alias matching: GRK3, GRK2, GRK6, RAF1
Candidate Mus musculus genes, from OCR of the figure and alias matching: Grk3, Grk2, Grk6, Gy, Raf1

Caption: (A) A molecule class of phospholipase C (PLC, in yellow) in the Angiotensin II-stimulated signaling through G protein and beta-arrestin (PANTHER accession P05911). (A) The phylogenetic tree of phospholipase C subfamilies (PANTHER accession PTHR10336:SF10 -- SF12). A web curation interface is built to allow expert biologists to associate protein training sequences of the tree to the molecule class. For each annotation, a confidence code must be selected from the list defined by the Gene Ontology Consortium and a PubMed identifier of the source of the literature references as evidence.
